MNXR205814: reaction in the MetaNetX namespace

Reaction: 2-hydroxyibuprofen(1-) + NADP(+) + H2O = ibuprofen + O2 + NADPH
Mass and charge balanced.
Compounds:
- 2-hydroxyibuprofen(1-) (MNXM1368341; chebi:133196), C13H17O3, charge -1, SMILES CC(C(=O)[O-])C1=CC=C(CC(C)(C)O)C=C1
- NADP(+) (MNXM5; chebi:58349), C21H25N7O17P3, charge -3, SMILES NC(=O)C1=CC=C[N+]([C@@H]2O[C@H](COP(=O)([O-])OP(=O)([O-])OC[C@H]3O[C@@H](N4C=NC5=C4N=CN=C5N)[C@H](OP(=O)([O-])[O-])[C@@H]3O)[C@@H](O)[C@H]2O)=C1
- H2O (WATER; mnx:WATER), H2O, charge 0, SMILES [H]O[H]
- ibuprofen (MNXM724821; chebi:5855), C13H18O2, charge 0, SMILES CC(C)CC1=CC=C(C(C)C(=O)O)C=C1
- O2 (MNXM735438; chebi:15379), O2, charge 0, SMILES O=O
- NADPH (MNXM738702; chebi:57783), C21H26N7O17P3, charge -4, SMILES NC(=O)C1=CN([C@@H]2O[C@H](COP(=O)([O-])OP(=O)([O-])OC[C@H]3O[C@@H](N4C=NC5=C4N=CN=C5N)[C@H](OP(=O)([O-])[O-])[C@@H]3O)[C@@H](O)[C@H]2O)C=CC1

The same reaction in each source database:
- VMH IBUP_RCYP2hep: O2 + h + Nicotinamide adenine dinucleotide phosphate - reduced + ibuprofen-R => Water + Nicotinamide adenine dinucleotide phosphate + 2-hydroxy-R-ibuprofen
- VMH IBUP_SCYP2hep: O2 + h + Nicotinamide adenine dinucleotide phosphate - reduced + ibuprofen-S => Water + Nicotinamide adenine dinucleotide phosphate + 2-hydroxy-S-ibuprofen
